Organism: Vibrio vulnificus (strain CMCP6)

Sub-pathway: L-threonine from L-aspartate
Step 4 of 5: Homoserine kinase, gene thrB (VV1_0544), UniProt Q8DEP3, EC 2.7.1.39
  L-homoserine + ATP = O-phospho-L-homoserine + ADP + H(+) [RHEA:13985]
  Location: Cytoplasm
  Function: Catalyzes the ATP-dependent phosphorylation of L-homoserine to L-homoserine phosphate.
  Evidence for the pathway: by sequence model

Pathway: L-threonine biosynthesis (amino-acid biosynthesis) in Vibrio vulnificus (strain CMCP6).
